Pyridoxine 5'-phosphate biosynthesis in Neisseria meningitidis serogroup A / serotype 4A (strain DSM 15465 / Z2491)

Class: Cofactor biosynthesis

Sub-pathway: pyridoxine 5'-phosphate from D-erythrose 4-phosphate
Step 3 of 5: Phosphoserine aminotransferase, gene serC (NMA1894), UniProt O34370, EC 2.6.1.52
  O-phospho-L-serine + 2-oxoglutarate = 3-phosphooxypyruvate + L-glutamate [RHEA:14329]
  4-(phosphooxy)-L-threonine + 2-oxoglutarate = (R)-3-hydroxy-2-oxo-4-phosphooxybutanoate + L-glutamate [RHEA:16573]
  Cofactors: pyridoxal 5'-phosphate
  Location: Cytoplasm
  Function: Catalyzes the reversible conversion of 3-phosphohydroxypyruvate to phosphoserine and of 3-hydroxy-2-oxo-4-phosphonooxybutanoate to phosphohydroxythreonine.
  Evidence for the pathway: by sequence model
Step 4 of 5: 4-hydroxythreonine-4-phosphate dehydrogenase, gene pdxA (NMA0072), UniProt Q9JX42, EC 1.1.1.262
  4-(phosphooxy)-L-threonine + NAD(+) = 3-amino-2-oxopropyl phosphate + CO2 + NADH [RHEA:32275]
  Cofactors: Zn(2+), Mg(2+), Co(2+)
  Location: Cytoplasm
  Function: Catalyzes the NAD(P)-dependent oxidation of 4-(phosphooxy)-L-threonine (HTP) into 2-amino-3-oxo-4-(phosphooxy)butyric acid which spontaneously decarboxylates to form 3-amino-2-oxopropyl phosphate (AHAP).
  Evidence for the pathway: by sequence model
Step 5 of 5: Pyridoxine 5'-phosphate synthase, gene pdxJ (NMA2037), UniProt Q9RQV9, EC 2.6.99.2
  3-amino-2-oxopropyl phosphate + 1-deoxy-D-xylulose 5-phosphate = pyridoxine 5'-phosphate + phosphate + 2 H2O + H(+) [RHEA:15265]
  Location: Cytoplasm
  Evidence for the pathway: by sequence model
